# GKN2
Organism: Homo sapiens
Identifier: Q86XP6
Protein name: Gastrokine-2

Regulation collected from pathway and interaction resources:
1. NFKB1 (Nuclear factor NF-kappa-B p105 subunit) represses transcription of GKN2 [TRRUST, DoRothEA confidence D; PMID 17595528]
2. RELA (Transcription factor p65) represses transcription of GKN2 [TRRUST, DoRothEA confidence D; PMID 17595528]

Intercellular roles and location: ecm, intracellular, secreted